# Neuraminidase (gene NA, UniProt P03469, HMDBP14365)

Organism: Influenza A virus (A/USSR/90/1977(H1N1))
EC: 3.2.1.18
Specific function: Catalyzes the removal of terminal sialic acid residues from viral and cellular glycoconjugates. Cleaves off the terminal sialic acids on the glycosylated HA during virus budding to facilitate virus release. Additionally helps virus spread through the circulation by further removing sialic acids from the cell surface. These cleavages prevent self-aggregation and ensure the efficient spread of the progeny virus from cell to cell. Otherwise, infection would be limited to one round of replication. Described as a receptor-destroying enzyme because it cleaves a terminal sialic acid from the cellular receptors. May facilitate viral invasion of the upper airways by cleaving the sialic acid moieties on the mucin of the airway epithelial cells. Likely to plays a role in the budding process through its association with lipid rafts during intracellular transport. May additionally display a raft-association independent effect on budding. Plays a role in the determination of host range restriction on replication and virulence. Sialidase activity in late endosome/lysosome traffic seems to enhance virus replication.
Domains: Neur (PF00064)

## Gene Ontology
Biological process: carbohydrate metabolic process; viral budding from plasma membrane
Cellular component: integral to membrane; host cell plasma membrane; virion membrane
Molecular function: metal ion binding; exo-alpha-(2->3)-sialidase activity; exo-alpha-(2->6)-sialidase activity; exo-alpha-(2->8)-sialidase activity

## References
PMID 16192481, PMID 15567494, PMID 15744059, PMID 6708174, PMID 7080440, PMID 6927853